mitfb (ZFIN:ZDB-GENE-010919-1)
Organism: Danio rerio
Type: Gene Ontology causal activity model

Annotated activities:
- mitfb has DNA-binding transcription factor activity, RNA polymerase II-specific [direct assay: PMID 11543618]
- mitfb acts causally upstream of or within melanocyte differentiation [genetic interaction: PMID 11543618]
- mitfb acts causally upstream of or within DNA-templated transcription [direct assay: PMID 11543618]
- mitfb has protein dimerization activity [sequence similarity: PMID 11543618]
Other statements:
- mitfb (located in nucleoplasm) [curator inference: PMID 11543618]